1ag3p_BS (cpd11424) in ModelSEED biochemistry

formula C1868H3636O700P100, charge -200, mass 40352.0

Synonyms: 1-Acyl-sn-glycerol 3-phsophate

Formed in:
- Glycerol-3-phosphate + 0.1 Palmitoyl-CoA + 0.03 strcoa + 0.03 Myristoyl-CoA + 0.07 fa11coa + 0.17 fa12coa + 0.01 fa1coa + 0.2 fa3coa + 0.34 fa4coa + 0.05 fa6coa <=> CoA + 0.84 H+ + 0.01 1ag3p_BS (rxn05269, EC 2.3.1.15)
- Glycerol-3-phosphate + 0.1 Palmitoyl-CoA + 0.03 strcoa + 0.03 Myristoyl-CoA + 0.07 Iso-C17:0 CoA + 0.17 Anteiso-C17:0 CoA + 0.01 Iso-C14:0 CoA + 0.2 Iso-C15:0 CoA + 0.34 Anteiso-C15:0 CoA + 0.05 Iso-C16:0 CoA <=> CoA + 0.84 H+ + 0.01 1ag3p_BS (rxn10410, EC 2.3.1.15)
Consumed in:
- 0.1 Palmitoyl-CoA + 0.03 strcoa + 0.03 Myristoyl-CoA + 0.01 1ag3p_BS + 0.07 fa11coa + 0.17 fa12coa + 0.01 fa1coa + 0.2 fa3coa + 0.34 fa4coa + 0.05 fa6coa <=> CoA + 0.01 1,2-diacyl-sn-glycerol 3-phosphate (rxn05254, EC 2.3.1.51)
- 0.1 Palmitoyl-CoA + 0.03 strcoa + 0.03 Myristoyl-CoA + 0.01 1ag3p_BS + 0.07 Iso-C17:0 CoA + 0.17 Anteiso-C17:0 CoA + 0.01 Iso-C14:0 CoA + 0.2 Iso-C15:0 CoA + 0.34 Anteiso-C15:0 CoA + 0.05 Iso-C16:0 CoA <=> CoA + 0.01 1,2-diacyl-sn-glycerol 3-phosphate (rxn10403, EC 2.3.1.51)